Model for the spatiotemporal initiation of gastrulation in a uniform pluripotent cell sheetLeft, Schematic representation of gastrulation in the early mouse embryo
Extracellular presentation of syntaxin4 as a potential trigger for region-specific gastrulation. Sae Nozaki, et al. Cell Struct Funct. 2025;50(2). PMC12967521, F7

A model for the spatiotemporal initiation of gastrulation in a uniform pluripotent cell sheetLeft, Schematic representation of gastrulation in the early mouse embryo. Right, A proposed molecular mechanism underlying the spatiotemporal initiation of gastrulation. Stx4, a type IV membrane protein, translocates to the cell surface in a spatially restricted region and activates a latent signaling pathway
